MNXR150971: (4R)-4-hydroxysphinganine ceramide,ferrocytochrome-b5:oxygen oxidoreductase (fatty acyl 2-hydroxylating)

Reaction: Phytoceramide (MNXM1107876) + 2 Ferrocytochrome b5 (MNXM726616) + O2 (MNXM735438) = an N-(2R-hydroxyacyl)-4R-hydroxysphinganine (MNXM726457) + 2 Ferricytochrome b5 (MNXM726598) + H2O (WATER)
Not balanced or not checked.
Compounds:
- Phytoceramide (MNXM1107876; keggC:C12145), C19H38NO4*, charge 0, SMILES [*]C(=O)N[C@@H](CO)[C@H](O)[C@H](O)CCCCCCCCCCCCCC
- Ferrocytochrome b5 (MNXM726616; keggC:C00999)
- O2 (MNXM735438; chebi:15379), O2, charge 0, SMILES O=O
- an N-(2R-hydroxyacyl)-4R-hydroxysphinganine (MNXM726457; chebi:86274), C20H40NO5*, charge 0, SMILES [*][C@@H](O)C(=O)N[C@@H](CO)[C@H](O)[C@H](O)CCCCCCCCCCCCCC
- Ferricytochrome b5 (MNXM726598; keggC:C00996)
- H2O (WATER; mnx:WATER), H2O, charge 0, SMILES [H]O[H]
EC numbers: 1.14.18.6 (4-hydroxysphinganine ceramide fatty acyl 2-hydroxylase)

The same reaction in each source database:
- KEGG R11001 ((4R)-4-hydroxysphinganine ceramide,ferrocytochrome-b5:oxygen oxidoreductase (fatty acyl 2-hydroxylating)): Phytoceramide + 2 Ferrocytochrome b5 + Oxygen + 2 H+ <=> (2'R)-2'-Hydroxyphytoceramide + 2 Ferricytochrome b5 + H2O
